Pathway: D-alanine biosynthesis
Organism: Coxiella burnetii (strain CbuG_Q212) (Coxiella burnetii (strain Q212))

Class: Amino-acid biosynthesis

Sub-pathway: D-alanine from L-alanine
Step 1 of 1: Alanine racemase, gene alr (CbuG_1133), UniProt B6J0J1, EC 5.1.1.1
  L-alanine = D-alanine [RHEA:20249]
  Cofactors: pyridoxal 5'-phosphate
  Evidence for the pathway: by sequence model
